Candidate Mus musculus genes, from OCR of the figure and alias matching: oh, Ipp, H20

Caption: The MEP pathway for the biosynthesis of IPP and DMAPP
Paper: The MEP pathway: Promising drug targets in the fight against tuberculosis. Xu Wang, et al. ACS Infect Dis. ;4(3):278-290. PMC6997954, F2
Pathway figure: MEP pathway for the biosynthesis of IPP and DMAPP
